Reaction: H2O + N-Acetyl-L-serine <-> L-Serine + Acetate (SABIO-RK)

Lactococcus lactis subsp. cremoris: aminoacylase (EC 3.5.1.14), Q9AH13. Source: Purification and characterisation of a lactococcal aminoacylase (PMID 12682714).
  - N-Acetyl-L-serine + H2O => Acetate + L-Serine; rate law Michaelis-Menten; recombinant; pH 7, 30 °C; Vmax 0.002603 ± 0.0003483 mol s^-1 g^-1, concentration(unknown compound) 0.02 mg/ml, concentration(N-Acetyl-L-serine) 0.001 to 0.04 M, Km(N-Acetyl-L-serine) 0.0042 ± 0.0003 M